2-(prostaglandin G2)-sn-glycero-3-phosphocholine (cpd37803) in ModelSEED biochemistry

formula C28H50NO11P, charge 0; SMILES CCCCC[C@@H](/C=C/[C@@H]1[C@@H](C/C=C\CCCC(=O)O[C@H](CO)COP(=O)([O-])OCC[N+](C)(C)C)[C@@H]2C[C@H]1OO2)OO; InChIKey TYNKWIHBJRQZNW-BWEJQOJRSA-N

Synonyms: (2R)-2-{[(5Z)-7-{(1R,4S,5R,6R)-6-[(1E,3S)-3-hydroperoxyoct-1-en-1-yl]-2,3-dioxabicyclo[2.2.1]heptan-5-yl}hept-5-enoyl]oxy}-3-hydroxypropyl 2-(trimethylazaniumyl)ethyl phosphate; 2-(prostaglandin G2)-LPC

ChEBI 138100

Formed in:
- 2 O2 + 2-(5Z,8Z,11Z,14Z)-eicosatetraenoyl-sn-glycero-3-phosphocholine => 2-(prostaglandin G2)-sn-glycero-3-phosphocholine (rxn53658)
Consumed in:
- 2 H+ + Donor-H2 + 2-(prostaglandin G2)-sn-glycero-3-phosphocholine <=> H2O + Sulfur-Acceptors + 2-(prostaglandin H2)-sn-glycero-3-phosphocholine (rxn53659)